MNXR193060: reaction in the MetaNetX namespace

Reaction: an N-methoxy-N-methyl-N'-phenylurea compound + H2O = 3,4-disubstituted-aniline + CO2 + N,O-dimethylhydroxylamine
Mass and charge balanced.
EC numbers: 3.5.1.M20; 3.5.1.M21

The same reaction in each source database:
- MetaCyc RXN-21351: an N-methoxy-N-methyl-N'-phenylurea compound + H2O => N,O-dimethylhydroxylamine + CO2 + 3,4-disubstituted-aniline
